Possible Homo sapiens genes, matched automatically to the figure's text: APOB, APOE, AFM, GCG, C1R, NR3C1, RTN4, INS, TNF, IBSP, FGF2, MFGE8, GHR, SPARCL1, BIRC5, TGFBR3, PAPPA
Possible Mus musculus genes, matched automatically to the figure's text: Apob, Apoe, Afm, Gcg, Nr3c1, Rtn4, Tnf, Ibsp, Fgf2, Mfge8, Ghr, Sparcl1, Birc5, Tgfbr3, Pappa, cir

Caption: Potential steroid-specific protein markers. To identify potential steroid-specific biomarkers, we used Ingenuity Pathway Analysis to screen proteins significantly altered by prednisone but not by infliximab. (a) Three proteins were found to be directly regulated by the glucocorticoid receptor (GR, or NR3C1) but not by TNF. An additional two were found to be regulated by one of its direct targets, but not by TNF. These five proteins (marked by a red box) were selected as potential steroid-specific markers. (b) Proteomic expression data for these five targets demonstrates that these were affected by prednisone treatment but not by infliximab treatment. (aValues are log transformed mean±s.d.; red=increased, blue=decreased, green=drug, yellow=direct drug targets, NR3C1=glucocorticoid receptor).
Paper: Identification of Pathway-Specific Serum Biomarkers of Response to Glucocorticoid and Infliximab Treatment in Children with Inflammatory Bowel Disease. Christopher R Heier, et al. Clin Transl Gastroenterol. 2016 Sep;7(9):e192. PMC5288595, F2
Pathway figure: Steroid-specific protein markers
